Polypeptide chain elongation in Escherichia coli O157:H7

Class: Protein biosynthesis

Member: Elongation factor P, gene efp (Z5752), UniProt P0A6N6
  Location: Cytoplasm
  Function: Involved in peptide bond synthesis. Alleviates ribosome stalling that occurs when 3 or more consecutive Pro residues or the sequence PPG is present in a protein, possibly by augmenting the peptidyl transferase activity of the ribosome. Modification of Lys-34 is required for alleviation.
  Evidence for the pathway: by sequence model
Member: Elongation factor protein EfpL, gene efpL (Z3430), UniProt P0A6P0
  Location: Cytoplasm
  Function: Involved in peptide bond synthesis. Alleviates ribosome stalling at di-proline-containing sequences; in rare cases stalled nascent peptides lacking di-Pro can also be rescued.
  Evidence for the pathway: by sequence model
